Relations between molecules in a Homo sapiens pathway from INOH.
These relations were computed from reaction records, so a cited paper may support only one of the underlying steps. Where INOH names a whole class, such as kinases, every member is listed, tested or not.

JAK1 changes the state of IL10RA [PMID 7543512, 7544437, 8910398, 10433356, 12626585, 15541651 and 1 more]; STAT3 [PMID 7510216, 7512451, 7521688, 7528668, 7537214, 7544001 and 67 more].
TYK2 changes the state of IL10RA [PMID 7543512, 7544437, 8910398, 10433356, 12626585, 15541651 and 1 more]; STAT3 [PMID 7510216, 7512451, 7521688, 7722452, 8140422, 8626374 and 50 more].
JAK1 controls phosphorylation of IL10RA [PMID 10433356, 12626585, 15541651]; STAT3 [PMID 7528668, 7537214, 7544001, 7568001, 7678052, 7719937 and 27 more].
TYK2 controls phosphorylation of IL10RA [PMID 10433356, 12626585, 15541651]; STAT3 [PMID 7722452, 8782827, 9038232, 9153303, 10201984, 10433356 and 22 more].
Found in complexes with one another: IL10, IL10RA, IL10RB, JAK1, TYK2 [PMID 8407942, 9312047, 10049744, 10433356, 10851054, 12039028 and 10 more].
Found in complexes with one another: IL10RA, IL10RB, JAK1, STAT3, TYK2 [PMID 10433356, 10857556, 12039028, 12040185, 15561601, 18238793].

Genes (6): IL10, IL10RA, IL10RB, JAK1, STAT3, TYK2

Pathway: IL-10 signaling pathway(JAK1 TYK2 STAT3) ( IL-10 signaling(JAK1 TYK2 STAT3) )